Curated chemical-gene interactions, Comparative Toxicogenomics Database
Organism: Rattus norvegicus

Effects on cell and tissue processes:
- the compound inhibits the reaction [Phosphates results in decreased positive regulation of alkaline phosphatase activity], in Mesenchymal Stem Cells, Cells, Cultured (PMID 26111760)
- the compound inhibits the reaction [Phosphates results in increased positive regulation of bone mineralization], in Mesenchymal Stem Cells, Cells, Cultured (PMID 26111760)
- [Cisplatin affects regulation of metabolic process] which results in increased abundance of the compound, in Urine (PMID 31926187)

Compound: Diphosphates (MeSH D011756)
